CCDC146: pathway-derived functional interactions
Reactome functional interaction network. Organism: Homo sapiens.

CCDC146 is acted on by [expression control] SIX5.